Organism: Escherichia coli O157:H7 (strain EC4115 / EHEC)

Sub-pathway: isopentenyl diphosphate from 1-deoxy-D-xylulose 5-phosphate
Step 2 of 6: 2-C-methyl-D-erythritol 4-phosphate cytidylyltransferase, gene ispD (ECH74115_3998), UniProt B5Z3A9, EC 2.7.7.60
  2-C-methyl-D-erythritol 4-phosphate + CTP + H(+) = 4-CDP-2-C-methyl-D-erythritol + diphosphate [RHEA:13429]
  Evidence for the pathway: by sequence model
Step 3 of 6: 4-diphosphocytidyl-2-C-methyl-D-erythritol kinase, gene ispE (ECH74115_1689), UniProt B5YXM6, EC 2.7.1.148
  4-CDP-2-C-methyl-D-erythritol + ATP = 4-CDP-2-C-methyl-D-erythritol 2-phosphate + ADP + H(+) [RHEA:18437]
  Function: Catalyzes the phosphorylation of the position 2 hydroxy group of 4-diphosphocytidyl-2C-methyl-D-erythritol.
  Evidence for the pathway: by sequence model
Step 4 of 6: 2-C-methyl-D-erythritol 2,4-cyclodiphosphate synthase, gene ispF (ECH74115_3997), UniProt B5Z3A8, EC 4.6.1.12
  4-CDP-2-C-methyl-D-erythritol 2-phosphate = 2-C-methyl-D-erythritol 2,4-cyclic diphosphate + CMP [RHEA:23864]
  Cofactors: a divalent metal cation
  Function: Involved in the biosynthesis of isopentenyl diphosphate (IPP) and dimethylallyl diphosphate (DMAPP), two major building blocks of isoprenoid compounds. Catalyzes the conversion of 4-diphosphocytidyl-2-C-methyl-D-erythritol 2-phosphate (CDP-ME2P) to 2-C-methyl-D-erythritol 2,4-cyclodiphosphate (ME-CPP) with a corresponding release of cytidine 5-monophosphate (CMP).
  Evidence for the pathway: by sequence model
Step 5 of 6: 4-hydroxy-3-methylbut-2-en-1-yl diphosphate synthase (flavodoxin), gene ispG (ECH74115_3740), UniProt B5Z0Y4, EC 1.17.7.3
  (2E)-4-hydroxy-3-methylbut-2-enyl diphosphate + oxidized [flavodoxin] + H2O + 2 H(+) = 2-C-methyl-D-erythritol 2,4-cyclic diphosphate + reduced [flavodoxin] [RHEA:43604]
  Cofactors: [4Fe-4S] cluster
  Function: Converts 2C-methyl-D-erythritol 2,4-cyclodiphosphate (ME-2,4cPP) into 1-hydroxy-2-methyl-2-(E)-butenyl 4-diphosphate.
  Evidence for the pathway: by sequence model
Step 6 of 6: 4-hydroxy-3-methylbut-2-enyl diphosphate reductase, gene ispH (ECH74115_0031), UniProt B5YYC1, EC 1.17.7.4
  isopentenyl diphosphate + 2 oxidized [2Fe-2S]-[ferredoxin] + H2O = (2E)-4-hydroxy-3-methylbut-2-enyl diphosphate + 2 reduced [2Fe-2S]-[ferredoxin] + 2 H(+) [RHEA:24488]
  dimethylallyl diphosphate + 2 oxidized [2Fe-2S]-[ferredoxin] + H2O = (2E)-4-hydroxy-3-methylbut-2-enyl diphosphate + 2 reduced [2Fe-2S]-[ferredoxin] + 2 H(+) [RHEA:24825]
  Cofactors: [4Fe-4S] cluster
  Evidence for the pathway: by sequence model

Pathway: isopentenyl diphosphate biosynthesis via DXP pathway (isoprenoid biosynthesis) in Escherichia coli O157:H7 (strain EC4115 / EHEC).
